ZDHHC22 (Homo sapiens): relations recorded in Comparative Toxicogenomics Database

ZDHHC22 is affected by aldehyde [PMID 25014914]; all-trans-retinoic acid [PMID 31600526]; benzo[a]pyrene [PMID 27901495]; butanal [PMID 26079696]; cisplatin [PMID 27392435]; pentanal [PMID 26079696]; propanal [PMID 26079696]; valproic acid [PMID 23179753].